PIKFYVE, phosphoinositide kinase, FYVE finger containing (Macaca mulatta)
============================================================

Lipid-related gene in the LIPID MAPS Proteome Database (LMP014573). Gene ID 710115. UniProt F6UUQ5.

Map Location: chromosome:12
Similarity: Contains PIPK domain.
KEGG pathways: Inositol phosphate metabolism; Phagosome; Phosphatidylinositol signaling system; Regulation of actin cytoskeleton
GO function: 1-phosphatidylinositol-4-phosphate 5-kinase activity (IEA); ATP binding (IEA); zinc ion binding (IEA)
GO process: cellular protein metabolic process (IEA); intracellular signal transduction (IEA); myelin assembly (IEA); protein localization to nucleus (IEA); retrograde transport, endosome to Golgi (IEA)
GO component: cell-cell junction (IEA); cytoplasmic vesicle (IEA); cytosol (IEA); early endosome membrane (IEA); membrane raft (IEA); perinuclear region of cytoplasm (IEA); vesicle membrane (IEA)
Domains: Chaperonin Cpn60/TCP-1; DEP domain; FYVE zinc finger; GroEL-like apical domain; Phosphatidylinositol-4-phosphate 5-kinase, C-terminal; Phosphatidylinositol-4-phosphate 5-kinase, N-terminal domain; Phosphatidylinositol-4-phosphate 5-kinase, core; Phosphatidylinositol-4-phosphate 5-kinase, core, subgroup; TCP-1-like chaperonin intermediate domain; Winged helix-turn-helix DNA-binding domain; Zinc finger, FYVE-related; Zinc finger, FYVE/PHD-type; Zinc finger, RING/FYVE/PHD-type